# ZNF606
Organism: Homo sapiens
Identifier: Q8WXB4
Protein name: Zinc finger protein 606

Regulation collected from pathway and interaction resources:
1. Signalling regulators without a cited paper, each activates ZNF606: AURKB, CDK4, CLK2, DDR1, DYRK1B, SNRK [Wang]

Intercellular roles and location: intracellular